protein arginine methyltransferase 7
Class: enzyme
Family: Protein arginine N-methyltransferases
Genes: human PRMT7; mouse Prmt7; rat Prmt7

Ligands:
1. DS-437 (inhibitor, inhibition, selective; pIC50 5.2; human; PMID 25893041)